Degradation of the extracellular matrix (part 2 of 2)

Organism: Homo sapiens
Source: Reactome R-HSA-1474228; GO: extracellular matrix disassembly (GO:0022617)

Part of: Extracellular matrix organization

Steps (the source gives no order), 44 in all:

(27) MMP2, MMP9 cleave SCUBE3
Signal peptide-CUB-EGF-like domain-containing protein 3 (SCUBE3) is a secreted glycoprotein that is highly expressed in osteoblasts. It can form homooligomers and heterooligomers with SCUBE1, which stably associate with the peripheral cell surface. In normal lung it is mainly expressed in bronchial epithelial cells. Its expression is upregulated in some lung cancer tumors and correlates with invasive ability in a lung cancer cell line model (Wu et al. 2004, 2011). SCUBE3 knockdown is associated with lower tumor vascular permeability, inhibiting the metastatic potential of Non-small-cell lung carcinoma (Chou et al. 2013).
SCUBE3 can be cleaved by the gelatinases Matrix metalloprotease-2 (MMP2) and MMP9, releasing two major fragments. The C-terminal fragment contains a complement proteins C1r/C1s, Uegf and Bmp1 (CUB) domain. The secreted SCUBE3 protein and the C-terminal CUB domain fragment can bind the Transforming growth factor beta type II receptor (TGFBR2) and activate signaling (Wu et al. 2011). SCUBE3 may act as an FGF co-receptor, augmenting FGF8 signaling (Tu et al. 2014) .
Overexpressesion of Scube3 has been linked to significant murine cardiac hypertrophy (Yang et al. 2007). The C-terminal portion of SCUBE3 can physically interact with Transforming growth factor beta-1 (TGFB1) and promote TGFB1-mediated transcriptional activation in vitro (Yang et al. 2007). Consistent with this, the phosphorylated and total protein levels of Smad2, a well-known TGFB1 downstream signaling molecule, are elevated in Scube3 transgenic mouse heart under pressure overload. SCUBE3 may be a component of the regulatory mechanisms for active TGFB1 bioavailability, either systemically or locally in cardiac tissues, under baseline conditions and during pathological stresses. A Scube3 mutant mouse line (carrying a missense mutation in exon 8) has phenotypic alterations that suggest a role of Scube3 in bone metabolism and morphology, hearing, and renal function. The observed morphological abnormalities of the skeleton, impaired bone metabolism and hearing impairments are comparable with the rare metabolic bone disorder Paget disease, which is associated with the chromosomal region that includes SCUBE3 (Fuchs et al. 2016).
Reaction: SCUBE3 -> SCUBE3(?-993) + SCUBE3(21-?)
Location: plasma membrane
Catalyst: MMP2, MMP9 [extracellular region], metalloendopeptidase activity (EC 3.4.24.-)
Where:
  MMP2, MMP9 = any of MMP9(107-707), MMP2(110-660)
PMID: 27815347, 21441952, 15234972, 17442284, 23420440

(28) Elastin degradation by MMP14
Elastin degradation is regulated by the membrane-associated matrix metalloproteinase MMP14 (Xiong et al. 2009) and associated with aneurisms.
Reaction: Elastin -> Cleaved elastin
Location: extracellular region
Catalyst: MMP14,TMPRSS6 [plasma membrane], metalloendopeptidase activity (EC 3.4.24.-)
Where:
  MMP14,TMPRSS6 = any of MMP14, TMPRSS6
PMID: 19010778

(29) MMP binding by alpha2-macroglobulin
Alpha 2-macroglobulin (A2M) is a plasma glycoprotein consisting of 4 near-identical subunits (Andersen et al. 1995). A2M inhibits almost all endopeptidases regardless of their specificities (Barrett 1981). A2M binding to an endopeptidase is triggered by cleavage of a peptide bond in the 'bait region' of A2M, triggering a conformational change in A2M that in turn entraps the peptidase without blocking the active site (Barrett & Starkey 1973). This blocks enzyme activity against large protein substrates while not preventing activity on low molecular weight substrates.
Once bound, A2M-proteinase complexes are endocytosed by low density lipoprotein receptor-related protein-1 (LRP1) (Strickland et al. 1990).
Active metalloproteinases (MMPs) that can be entrapped by A2M include MMP3 (Enghild et al. 1989) MMP1 (Grinnell et al. 1998) and MMP 13 (Beekman et al. 1999).
The significance of this mechanism as a regulator of MMP activity is unclear (Baker et al. 2002, Nagase et al. 2006).
Reaction: MMP1, 3, 13, (2, 7-12, 19) + A2M tetramer -> Alpha 2-macroglobulin:MMP1, 3, 13, (2, 7-12, 19)
Location: extracellular region
Where:
  MMP1, 3, 13, (2, 7-12, 19) = any of MMP1(100-469), MMP13, MMP3(100-477), MMP10, MMP11, MMP12, MMP19, MMP2(110-660), MMP20, MMP7(95-267), MMP8, MMP9(107-707)
  A2M tetramer = complex of 4 A2M
  Alpha 2-macroglobulin:MMP1, 3, 13, (2, 7-12, 19) = complex of MMP1, 3, 13, (2, 7-12, 19), A2M tetramer
PMID: 6176834, 10415727, 1698775, 2470748, 16405877, 4201304, 12235282, 7559647, 9579544

(30) Degradation of perlecan by MMP14, MMP15
HSPG2 protein (perlecan) consists of a core protein of molecular weight 470 kDa with three long glycosaminoglycan (GAG) chains attached, each approximately 70-100 kDa. The GAG chains of HSPG2 bind growth factors in the ECM, and serve as co-ligands or ligand enhancers when bound to receptors.
MMP14 and MMP15 (MT1-MMP and MT2-MMP) can degrade HSPG2 (d'Ortho et al. 1997).
Reaction: HSPG2(22-4391) -> HSPG2(?-4391) + HSPG2(22-?)
Location: extracellular region
Catalyst: MMP14, MMP15 [plasma membrane], metalloendopeptidase activity (EC 3.4.24.-)
Where:
  MMP14, MMP15 = any of MMP14, MMP15
PMID: 9461298

(31) MMP13 cleaves OPTC
Opticin (OPTC) is a a member of the small leucine-rich repeat proteoglycan family (Reardon et al. 2000). It is found in the vitreous cavity of the eye where it co-localizes with the fine network of collagen fibrils that maintains the gel state of the vitreous and the inner-limiting lamina, and in other tissues, including the brain, heart, and cartilage (Le Goff et al. 2012). It forms a homodimer in solution through its leucine-rich repeats (Le Goff et al. 2003). Opticin has anti-angiogenic activity which is mediated by binding to vitreous collagen fibrils, which are composed of collagens II, IX, and V/XI (Bishop 2000). This binding competitively inhibits endothelial cell interactions with collagen I via Alpha-1Beta-1and Alpha-2Beta-1 integrins, preventing proangiogenic signaling via these integrins (Le Goff et al. 2012). OPTC is expressed and translocated to the nucleus of chronic lymphocytic leukemia cells (Mikaelsson et al.2013).
OPTC can be degraded by Matrix metalloprotease (MMP) -1, -2, -3, -7, -8, -9, -13 and by ADAMTS-4 and ADAMTS-5, with MMP2 and MMP7 having highest activity towards the recombinant protein (Montfort et al. 2008, Ma et al. 2012, Tio et al. 2014). MMP13 cleaves recombinant bovine OPTC at G104/L105 (major product), and P109/A110 (minor product) (Montfort et al. 2008).The major cleavage site corresponds to G114/L115 in human opticin.
Reaction: OPTC -> OPTC(115-332) + OPTC(20-114)
Location: extracellular region
Catalyst: MMP13, metalloendopeptidase activity (EC 3.4.24.-)
PMID: 22669977, 22534113, 18164633, 12951322, 10636917, 23845380, 24499526, 10749380

(32) Brevican degradation by ADAMTS4, ADAMTS5
Brevican, a member of the lectican family, is one of the most abundant proteoglycans in normal adult brain tissues. It is thought to form lattice structures by linking hyaluronan and tenascin-R through its N- and C-terminal globular domains, respectively. As brain extracellular matrix (ECM) contains no collagen fibrils, this matrix of hyaluronan/brevican/tenascin-R is considered essential to maintain the integrity of brain ECM.
Degradation of brevican by proteinases disrupts ECM structures and facilitates invasion of glioma cells (Yamaguchi 2000). The major brevican cleavage site observed under physiological conditions (Yamada et al. 1994) and during glioma invasion (Zhang et al. 1998) is the Glu395-Ser396 bond present within the central domain of the core protein, forming an ~50-kDa N-terminal fragment. This bond is cleaved by ADAMTS4 and 5 (Nakamura et al. 2000, Matthews et al. 2000, Nakada et al. 2005). Matrix metalloproteinases that digest brevican preferentially cleave the Ala360-Phe361 bond. (Nakamura et al. 2000, Nakada et al. 2005, Lettau et al. 2010).
Reaction: Brevican -> Brevican(396-911) + Brevican(23-395)
Location: extracellular region
Catalyst: ADAMTS4, ADAMTS5, metalloendopeptidase activity (EC 3.4.24.-)
Where:
  Brevican = any of C4S-BCAN, C6S-BCAN, CSE-BCAN, D2,4(S)2-BCAN, D2,4,4(S)3-BCAN, D4S-BCAN(23-911)
  C4S-BCAN: with O-xylosyl-L-serine
  C6S-BCAN: with O-xylosyl-L-serine
  CSE-BCAN: with O-xylosyl-L-serine
  D2,4(S)2-BCAN: with O-xylosyl-L-serine
  D2,4,4(S)3-BCAN: with O-xylosyl-L-serine
  D4S-BCAN(23-911): with O-xylosyl-L-serine
  Brevican(396-911) = any of C4S-BCAN(396-911), C6S-BCAN(396-911), CSE-BCAN(396-911), D2,4(S)2-BCAN(396-911), D2,4,4(S)3-BCAN(396-911), D4S-BCAN(396-911)
  C4S-BCAN(396-911): with O-xylosyl-L-serine
  C6S-BCAN(396-911): with O-xylosyl-L-serine
  CSE-BCAN(396-911): with O-xylosyl-L-serine
  D2,4(S)2-BCAN(396-911): with O-xylosyl-L-serine
  D2,4,4(S)3-BCAN(396-911): with O-xylosyl-L-serine
  D4S-BCAN(396-911): with O-xylosyl-L-serine
  Brevican(23-395) = any of C4S-BCAN(23-395), C6S-BCAN(23-395), CSE-BCAN(23-395), D2,4(S)2-BCAN(23-395), D2,4,4(S)3-BCAN(23-395), D4S-BCAN(23-395)
  C4S-BCAN(23-395): with O-xylosyl-L-serine
  C6S-BCAN(23-395): with O-xylosyl-L-serine
  CSE-BCAN(23-395): with O-xylosyl-L-serine
  D2,4(S)2-BCAN(23-395): with O-xylosyl-L-serine
  D2,4,4(S)3-BCAN(23-395): with O-xylosyl-L-serine
  D4S-BCAN(23-395): with O-xylosyl-L-serine
  ADAMTS4, ADAMTS5 = any of ADAMTS4, ADAMTS5
PMID: 20142769, 10986281, 10801887, 10766023, 8144512, 16133547, 9502798

(33) Laminin-511 degradation by MMP14
Laminins are an important molecular component of the basement membranes (BMs) in a variety of tissue types. They have a cruciform shape, and are composed of three chains, alpha, beta and gamma., all of which have multiple subtypes. At the ultrastructural level, each laminin trimer appears as a cross-like structure with a large globular domain (LG domain) at the base of the cross. The LG domain is the C-terminal domain of the alpha subunit; it is divided into five homologous subdomains LG1-5 (Sugawara et al. 2008). Laminin-511 (alpha-5 beta-1gamma-1) is a major structural component of many basement membranes (BMs) including the BM that separates the epidermis from the dermis (Määttä et al. 2001). MMP14 (MT1-MMP) has been shown to cleave the alpha chain of laminin-511, promoting tumor cell migration (Bair et al. 2005). Loss of laminin-511 is a likely contributor to age-related hair loss (Pouliot et al. 2002).
Reaction: Laminin-511 -> Laminin-511 (cleaved alpha chain)
Location: extracellular region
Catalyst: MMP14,TMPRSS6 [plasma membrane], metalloendopeptidase activity (EC 3.4.24.-)
Where:
  Laminin-511 = complex of LAMC1, LAMA5, LAMB1
  Laminin-511 (cleaved alpha chain) = complex of LAMC1, LAMA5(?-3695), LAMA5(36-?), LAMB1
PMID: 11373318, 15967115, 18474082, 12366691

(34) MMP2 cleaves OPTC
Opticin (OPTC) is a member of the small leucine-rich repeat proteoglycan family (Reardon et al. 2000). It is found in the vitreous cavity of the eye where it co-localizes with the fine network of collagen fibrils that maintains the gel state of the vitreous and the inner-limiting lamina, and in other tissues, including the brain, heart, and cartilage (Le Goff et al. 2012). It forms a homodimer in solution through its leucine-rich repeats (Le Goff et al. 2003). OPTC has anti-angiogenic activity which is mediated by binding to vitreous collagen fibrils, which are composed of collagens II, IX, and V/XI (Bishop 2000). This binding competitively inhibits endothelial cell interactions with collagen I via Alpha-1Beta-1and Alpha-2Beta-1 integrins, preventing proangiogenic signaling via these integrins (Le Goff et al. 2012). OPTC is expressed and translocated to the nucleus of chronic lymphocytic leukemia cells (Mikaelsson et al.2013).
OPTC can be degraded by Matrix metalloprotease (MMP) -1, -2, -3, -7, -8, -9, -13 and by ADAMTS4 and ADAMTS5, with MMP2 and MMP7 having highest activity towards the recombinant protein (Montfort et al. 2008, Ma et al. 2012, Tio et al. 2014). MMP2 cleaves OPTC at T87/S88 and G114/L115 (Tio et al. 2014).
Reaction: OPTC -> OPTC(115-332) + OPTC(88-114) + OPTC(20-87)
Location: extracellular region
Catalyst: MMP2(110-660), metalloendopeptidase activity (EC 3.4.24.-)
PMID: 22669977, 22534113, 18164633, 12951322, 10636917, 23845380, 24499526, 10749380

(35) Fibronectin degradation by MMP10
MMP10 can degrade fibronectin (Nicholson et al. 1989).
Reaction: Fibronectin matrix -> Cleaved fibronectin matrix
Location: extracellular region
Catalyst: MMP10, metalloendopeptidase activity (EC 3.4.24.-)
PMID: 2548603

(36) NID1 degradation by MMP14, MMP15
Nidogen-1 (entactin) is a member of the nidogen family of basement membrane glycoproteins. It interacts with several other components of basement membranes, notably it connects the collagen and laminin networks to each other (Yurchenko & Patton 2009). MMPs 3, 7 (Mayer et al. 1993), 1, 9, (Sires et al. 1993), 12 (Gronski et al. 1997), 14, 15 (d'Ortho et al. 1997), 19 (Stracke et al. 2000) and leukocyte elastase (Mayer et al. 1993) can all degrade Nidogen-1.
Reaction: NID1 -> NID1(29-?) + NID1(?-1247)
Location: extracellular region
Catalyst: MMP14, MMP15 [plasma membrane], metalloendopeptidase activity (EC 3.4.24.-)
PMID: 19355968, 9115292, 9461298, 8380588, 8223643, 10809722

(37) DCN is cleaved by MMP2, 3 and 7
DCN consists of a core protein of ?40 kDa attached to a single chondroitin or dermatan sulfate glycosaminoglycan (GAG) chain. It interacts with collagen types I, II (Vogel et al. 1984), III (Witos et al. 2011), VI (Bidanset et al. 1992) and XIV (Ehnis et al. 1997).
DCN acts as a sink for all three isoforms of TGF-Beta, binding them while already bound to collagen (Markmann et al. 2000). Degradation of DCN by matrix metalloproteinases MMP2, 3 or 7 results in the release of TGF-beta (Imai et al. 1997). In addition, DCN binds to EGFR (Iozzo et al. 1999) causing prolonged down-regulation of EGFR-mediated mobilization of intracellular calcium (Csordás et al. 2000).
Reaction: DCN -> DCN(?-359) + DCN(31-?)
Location: extracellular region
Catalyst: MMP2, MMP3, MMP7, metalloendopeptidase activity (EC 3.4.24.-)
Where:
  MMP2, MMP3, MMP7 = any of MMP2(110-660), MMP3(100-477), MMP7(95-267)
PMID: 9148753, 9252349, 10913155, 21789315, 6439184, 11102752, 9988678, 1544908

(38) CAPN:4xCa2+:CAPNS cleave cytoskeletal proteins
Calpains (EC 3.4.22.17; CAPN, Clan CA, family C02) constitute a distinct group of intracellular cysteine proteases found in almost all eukaryotes and a few bacteria. Calpains can be described as cytosolic proteases exhibiting Ca2+-dependent limited proteolytic activity which function to transform or modulate their substrate proteins' structures and activities; they are therefore called modulator proteases. As calpains selectively cleave proteins in response to calcium signals, they have the potential to influence cellular functions such as signal transduction, cytoskeletal remodelling, cell motility, membrane repair, cell cycle progression, gene expression and apoptosis (Sorimachi et al. 2010). Calpain deficiencies are linked to a variety of defects in many different organisms, including lethality, muscular dystrophies, gastropathy and diabetes (Sorimachi et al. 2011).
The human genome has 15 genes (named using formal nomenclature as CAPN1, CAPN2, etc.) that encode a calpain-like protease domain. The two best-characterised members of the calpain family, CAPN1 and 2, are ubiquitously expressed and locate to the cytosol of the cell (Goll et al. 2003). All other calpains annotated here are assumed to be functionally similar to these two based on their structural similarites. They are heterodimers, consisting of a common small regulatory subunit (CAPNS1 or CAPNS2; ca. 30kDa) and a large, isoform-specific catalytic subunit. Three-dimensional structural analyses reveal the calpain protease domain comprises two core domains that fuse to form a functional protease only when bound to ca. four Ca2+ ions via well-conserved amino acids. So, despite the fact that they have divergent domain structures, calpains share this mechanistic functional character (Croall & Ersfeld 2007, Sorimachi et al. 2011, Ono & Sorimachi 2012).
Calpain activity is tightly regulated by the endogenous inhibitor calpastatin (CAST), which is capable of reversibly binding and inhibiting four molecules of calpain in the presence of calcium. This suggests calpains are transiently activated by high Ca2+ concentrations such as a Ca2+ influx, and then return to an inactive state ready for reactivation (Campbell & Davies 2012).
Reaction: substrate protein for calpains -> 2 calpain-cleaved protein
Location: cytosol
Catalyst: CAPN:4xCa2+:CAPNS, calcium-dependent cysteine-type endopeptidase activity (EC 3.4.22.53, 3.4.22.52, 3.4.22.54)
Activated by: Ca2+
Inhibitors (-): CAST
Where:
  CAPN:4xCa2+:CAPNS = complex of CAPN:4xCa2+, calpain small subunits 1 and 2
  CAPN:4xCa2+ = complex of 4 Ca2+, CAPN
  CAPN = any of CAPN1, CAPN2, CAPN10, CAPN11, CAPN12, CAPN13, CAPN14, CAPN15, CAPN3, CAPN5, CAPN6, CAPN7, CAPN8, CAPN9
  calpain small subunits 1 and 2 = any of CAPNS1, CAPNS2
PMID: 12843408, 17608959, 21670566, 23035980, 21864727, 21030783

(39) Fibronectin degradation by MMP14
MMP14 (MT1-MMP) can degrade fibronectin (Shi & Sottile 2011; Takino et al. 2011). Studies have shown that fibronectin turnover is not prevented by protease inhibitors (Sottile & Hocking 2002) and suggest that caveolin-1-mediated endocytosis and intracellular degradation are involved (Salicioni et al. 2002, Sottile & Chandler 2004).
Reaction: Fibronectin matrix -> Cleaved fibronectin matrix
Location: extracellular region
Catalyst: MMP14 [plasma membrane], metalloendopeptidase activity (EC 3.4.24.-)
PMID: 11867643, 22159414, 15563605, 21985969, 12388756

(40) Brevican degradation by MMP1, 2, 3, 7,8,10,13,19
Brevican, a member of the lectican family, is one of the most abundant proteoglycans in normal adult brain tissues. It is thought to form lattice structures by linking hyaluronan and tenascin-R through its N- and C-terminal globular domains, respectively. As brain extracellular matrix (ECM) contains no collagen fibrils, this matrix of hyaluronan/brevican/tenascin-R is considered essential to maintain the integrity of brain ECM. Degradation of brevican by proteinases disrupts ECM structures and facilitates invasion of glioma cells (Yamaguchi 2000).
The major brevican cleavage site observed under physiological conditions (Yamada et al. 1994) and during glioma invasion (Zhang et al. 1998) is the Glu395-Ser396 bond present within the central domain of the core protein, forming an ~50-kDa N-terminal fragment. This bond is cleaved by ADAMTS4 and 5 (Nakamura et al. 2000, Matthews et al. 2000, Nakada et al. 2005). Matrix metalloproteinases that digest brevican (MMP-1, -2, -3, -7, -8, -10, -13 and -19) preferentially cleave the Ala360-Phe361 bond. (Nakamura et al. 2000, Nakada et al. 2005, Lettau et al. 2010).
Reaction: Brevican -> Brevican(361-911) + Brevican(23-360)
Location: extracellular region
Catalyst: MMP1, 2, 3, 7,8,10,13,19, metalloendopeptidase activity (EC 3.4.24.-)
Where:
  Brevican(361-911) = any of C4S-BCAN(361-911), C6S-BCAN(361-911), CSE-BCAN(361-911), D2,4(S)2-BCAN(361-911), D2,4,4(S)3-BCAN(361-911), D4S-BCAN(361-911)
  C4S-BCAN(361-911): with O-xylosyl-L-serine
  C6S-BCAN(361-911): with O-xylosyl-L-serine
  CSE-BCAN(361-911): with O-xylosyl-L-serine
  D2,4(S)2-BCAN(361-911): with O-xylosyl-L-serine
  D2,4,4(S)3-BCAN(361-911): with O-xylosyl-L-serine
  D4S-BCAN(361-911): with O-xylosyl-L-serine
  Brevican(23-360) = any of C4S-BCAN(23-360), C6S-BCAN(23-360), CSE-BCAN(23-360), D2,4(S)2-BCAN(23-360), D2,4,4(S)3-BCAN(23-360), D4S-BCAN(23-360)
  C4S-BCAN(23-360): with O-xylosyl-L-serine
  C6S-BCAN(23-360): with O-xylosyl-L-serine
  CSE-BCAN(23-360): with O-xylosyl-L-serine
  D2,4(S)2-BCAN(23-360): with O-xylosyl-L-serine
  D2,4,4(S)3-BCAN(23-360): with O-xylosyl-L-serine
  D4S-BCAN(23-360): with O-xylosyl-L-serine
  MMP1, 2, 3, 7,8,10,13,19 = any of MMP1(100-469), MMP2(110-660), MMP3(100-477), MMP7(95-267), MMP8, MMP10, MMP13, MMP19
PMID: 20142769, 10986281, 10801887, 10766023, 8144512, 9502798, 16133547

(41) HSPG2 (perlecan) degradation by MMP3, plasmin, (MMP12)
HSPG2 protein (perlecan) consists of a core protein of molecular weight 470 kDa with three long glycosaminoglycan (GAG) chains attached, each approximately 70-100 kDa. These are usually heparan sulphate (HS), but can be chondroitin sulphate (CS). The core protein consists of five distinct structural domains. The N-terminal domain I (aa ~1-195) contains attachment sites for GAG chains. Although GAG chains are not required for correct folding and secretion of the protein, lack of GAG or decreased sulfation can decrease perlecan's ability to interact with matrix proteins. Removal of GAG chains may affect matrix organization and endothelial barrier function.
The GAG chains of HSPG2 bind growth factors in the ECM, and serve as co-ligands or ligand enhancers when bound to receptors. For example, HS-bound FGF was released from cultured cells by treatments with MMP3, rat MMP13, and plasmin (Whitelock et al. 1996). Other MMPs reported to degrade HSPG2 include MMP14 and MMP15 (d'Ortho et al. 1997). MMP12 releases chondroitin sulphate and heparan sulphate from basement membranes (Gronski et al. 1997) and degrades the related aggrecan (Durigova et al. 2011) so may degrade perlecan. Corneal epithelium explant growth correlates with MMP2 expression, an initial degradation of the original basement membrane, and an initial upregulation followed by downregulation of MMP9. However this may not result from direct cleavage of HSPG2 by these MMPs, they may modulate some factor involved in the maturation of basement membrane (Li et al. 2006). The core protein of HSPG2 can be cleaved by cathepsin S (Liuzzo et al. 1999).
Reaction: HSPG2(22-4391) -> HSPG2(?-4391) + HSPG2(22-?)
Location: extracellular region
Catalyst: MMP3, plasmin, (MMP12), serine-type endopeptidase activity (EC 3.4.21.-)
Where:
  MMP3, plasmin, (MMP12) = any of MMP3(100-477), Plasmin, MMP12
  Plasmin = complex of PLG(20-580), PLG(581-810)
PMID: 8626565, 9461298, 9115292, 10390548, 21055468, 16723447

(42) Fibrillin 1, 2,(3) degradation by MMP2, 9, 12 and 13
All mammals have three fibrillin genes (Davis & Summers 2012). Fibrillin-3 arose as a duplication of fibrillin-2 that did not occur in the rodent lineage. Fibrillin-1 is the major structural component of microfibrils (Kielty et al. 2005). Fibrillin-2 is expressed earlier in development than fibrillin-1 and may be important for elastic fiber formation (Zhang et al. 1994). Fibrillin-3 was isolated from and is predominantly expressed in brain; it is not known whether it forms microfibrils (Corson et al. 2004). Fibrillin-1 and -2 are degraded by MMP2, 9, 12 and 13 (Ashworth et al. 1999, Hindson et al. 1999). Fibrillin-1 is additionally degraded by MMP3 (Ashworth et al. 1999), the membrane-associated MMP14 (Ashworth et al. 1999), neutrophil elastase (ELANE) (Kielty et al. 1994), cathepsin L2 (V) and cathepsin K (Kirschner et al. 2011).
Reaction: Fibrillin 1,2,(3) -> Cleaved fibrillin 1,2,(3)
Location: extracellular region
Catalyst: MMP2,9,12,13, metalloendopeptidase activity (EC 3.4.24.-)
Where:
  Fibrillin 1,2,(3) = any of Fibrillin-1, Fibrillin-2, Fibrillin-3
  Cleaved fibrillin 1,2,(3) = any of Cleaved fibrillin-1, Cleaved fibrillin-2, Cleaved fibrillin-3
  MMP2,9,12,13 = any of MMP2(110-660), MMP12, MMP13, MMP9(107-707)
PMID: 8120105, 8076699, 22921888, 14962672, 10229672, 15837522, 21784848, 10386589

(43) MMP2, MMP7, MMP9 bind CD44
Certain normally extracellular MMPs can transiently localize at the cell periphery in association with adhesion receptors or proteoglycans. ProMMP9, MMP9, MMP2 and MMP7 (Ahmed et al. 2002, Samanna et al. 2006, Yu et al. 2002) localize at the cell membrane with the single-pass transmembrane glycoprotein CD44, known to be involved in hyaluronan-cell interactions, lymphocyte homing and cell adhesion (Toole 1990). Membrane-associated MMP7 can bring about the shedding of several membrane proteins such as epidermal growth factor (EGF), soluble Fas ligand (FasL), E-cadherin and TNF-alpha from their membrane-bound precursors, thereby promoting cancer progression (Li et al. 2006). CD44-anchored MMP9 cleaves and activates transforming growth factor beta (TGF-β ), degrades extracellular matrix components such as laminin, and regulates function of several membrane bound proteins (Yu Q & Stamenkovic I 2000; reviewed by Augoff K et al. 2022). MMP9 is able to cleave CD44 as shown in neurons (Bijata M et al. 2017). The CD44:MMP9 interaction is thought to promote tumor invasion and metastatic ability (Yu Q & Stamenkovic I 2000; Peng ST et al. 2007).
Reaction: MMP2, MMP7, MMP9 [extracellular region] + CD44 [plasma membrane] -> CD44:MMP2, MMP7, MMP9 [plasma membrane]
Where:
  MMP2, MMP7, MMP9 = any of MMP2(110-660), MMP7(95-267), MMP9(107-707)
  CD44:MMP2, MMP7, MMP9 = complex of MMP2, MMP7, MMP9, CD44
PMID: 11825873, 16631740, 10652271, 1707285, 11872628, 28564597, 16380641, 35406619, 17912438

(44) NID1 degradation by MMP3, 7
Nidogen-1 (entactin) is a member of the nidogen family of basement membrane glycoproteins. It interacts with several other components of basement membranes, notably it connects the collagen and laminin networks to each other (Yurchenko & Patton 2009). MMPs 3, 7 (Mayer et al. 1993), 1, 9, (Sires et al. 1993), 12 (Gronski et al. 1997), 14, 15 (d'Ortho et al. 1997), 19 (Stracke et al. 2000) and leukocyte elastase (Mayer et al. 1993) can all degrade Nidogen-1.
Reaction: NID1 -> NID1(29-?) + NID1(?-1247)
Location: extracellular region
Catalyst: MMP3, MMP7, metalloendopeptidase activity (EC 3.4.24.-)
Where:
  MMP3, MMP7 = any of MMP3(100-477), MMP7(95-267)
PMID: 19355968, 9115292, 9461298, 8380588, 8223643, 10809722

Participating genes (sub-pathways included) (111): A2M, ACAN, ADAM10, ADAM15, ADAM17, ADAM8, ADAM9, ADAMTS1, ADAMTS16, ADAMTS18, ADAMTS4, ADAMTS5, ADAMTS8, ADAMTS9, BCAN, BMP1, BSG, CAPN1, CAPN10, CAPN11, CAPN12, CAPN13, CAPN14, CAPN15, CAPN2, CAPN3, CAPN5, CAPN6, CAPN7, CAPN8, CAPN9, CAPNS1, CAPNS2, CASP3, CAST, CD44, CDH1, CMA1, COL12A1, COL13A1, COL14A1, COL15A1, COL16A1, COL17A1, COL18A1, COL19A1, COL23A1, COL25A1, COL26A1, COL9A1, COL9A2, COL9A3, CTRB1, CTRB2, CTSB, CTSD, CTSG, CTSK, CTSL, CTSS, CTSV, DCN, ELANE, FURIN, HSPG2, HTRA1, KLK2, KLK7, KLKB1, LAMA3, LAMA5, LAMB1, LAMB3, LAMC1, LAMC2, MMP1, MMP10, MMP11, MMP12, MMP13, MMP14, MMP15, MMP16, MMP17, MMP19, MMP2, MMP20, MMP24, MMP25, MMP3, MMP7, MMP8, MMP9, NCSTN, NID1, OPTC, PHYKPL, PLG, PRSS1, PRSS2, PSEN1, SCUBE1, SCUBE3, SPOCK3, SPP1, TIMP1, TIMP2, TLL1, TLL2, TMPRSS6, TPSAB1